Isopentenyl diphosphate biosynthesis via DXP pathway in Bacteroides thetaiotaomicron (strain ATCC 29148 / DSM 2079 / JCM 5827 / CCUG 10774 / NCTC 10582 / VPI-5482 / E50)

Class: Isoprenoid biosynthesis

Sub-pathway: isopentenyl diphosphate from 1-deoxy-D-xylulose 5-phosphate
Step 1 of 6: 1-deoxy-D-xylulose 5-phosphate reductoisomerase, gene dxr (BT_2002), UniProt Q8A684, EC 1.1.1.267
  1-deoxy-D-xylulose 5-phosphate + NADPH + H(+) => 2-C-methyl-D-erythritol 4-phosphate + NADP(+) [RHEA:13717]
  Cofactors: Mg(2+), Mn(2+)
  Function: Catalyzes the NADPH-dependent rearrangement and reduction of 1-deoxy-D-xylulose-5-phosphate (DXP) to 2-C-methyl-D-erythritol 4-phosphate (MEP).
  Evidence for the pathway: by sequence model
Step 2 of 6: 2-C-methyl-D-erythritol 4-phosphate cytidylyltransferase, gene ispD (BT_3923), UniProt Q8A0U8, EC 2.7.7.60
  2-C-methyl-D-erythritol 4-phosphate + CTP + H(+) = 4-CDP-2-C-methyl-D-erythritol + diphosphate [RHEA:13429]
  Evidence for the pathway: by sequence model
Step 3 of 6: 4-diphosphocytidyl-2-C-methyl-D-erythritol kinase, gene ispE (BT_0624), UniProt Q8AA41, EC 2.7.1.148
  4-CDP-2-C-methyl-D-erythritol + ATP = 4-CDP-2-C-methyl-D-erythritol 2-phosphate + ADP + H(+) [RHEA:18437]
  Evidence for the pathway: by sequence model
Step 4 of 6: 2-C-methyl-D-erythritol 2,4-cyclodiphosphate synthase, gene ispF (BT_3884), UniProt Q8A0Y7, EC 4.6.1.12
  4-CDP-2-C-methyl-D-erythritol 2-phosphate = 2-C-methyl-D-erythritol 2,4-cyclic diphosphate + CMP [RHEA:23864]
  Cofactors: a divalent metal cation
  Evidence for the pathway: by sequence model
Step 5 of 6: 4-hydroxy-3-methylbut-2-en-1-yl diphosphate synthase (flavodoxin), gene ispG (BT_2517), UniProt Q8A4T0, EC 1.17.7.3
  (2E)-4-hydroxy-3-methylbut-2-enyl diphosphate + oxidized [flavodoxin] + H2O + 2 H(+) = 2-C-methyl-D-erythritol 2,4-cyclic diphosphate + reduced [flavodoxin] [RHEA:43604]
  Cofactors: [4Fe-4S] cluster
  Function: Converts 2C-methyl-D-erythritol 2,4-cyclodiphosphate (ME-2,4cPP) into 1-hydroxy-2-methyl-2-(E)-butenyl 4-diphosphate.
  Evidence for the pathway: by sequence model
Step 6 of 6: 4-hydroxy-3-methylbut-2-enyl diphosphate reductase, gene ispH (BT_2061), UniProt Q8A625, EC 1.17.7.4
  isopentenyl diphosphate + 2 oxidized [2Fe-2S]-[ferredoxin] + H2O = (2E)-4-hydroxy-3-methylbut-2-enyl diphosphate + 2 reduced [2Fe-2S]-[ferredoxin] + 2 H(+) [RHEA:24488]
  dimethylallyl diphosphate + 2 oxidized [2Fe-2S]-[ferredoxin] + H2O = (2E)-4-hydroxy-3-methylbut-2-enyl diphosphate + 2 reduced [2Fe-2S]-[ferredoxin] + 2 H(+) [RHEA:24825]
  Cofactors: [4Fe-4S] cluster
  Evidence for the pathway: by sequence model
